Organism: Geobacillus thermodenitrificans (strain NG80-2)

Sub-pathway: (R)-pantoate from 3-methyl-2-oxobutanoate
Step 1 of 2: 3-methyl-2-oxobutanoate hydroxymethyltransferase, gene panB (GTNG_2113), UniProt A4IQ61, EC 2.1.2.11
  (6R)-5,10-methylene-5,6,7,8-tetrahydrofolate + 3-methyl-2-oxobutanoate + H2O = 2-dehydropantoate + (6S)-5,6,7,8-tetrahydrofolate [RHEA:11824]
  Cofactors: Mg(2+)
  Location: Cytoplasm
  Evidence for the pathway: by sequence model

Sub-pathway: beta-alanine from L-aspartate
Step 1 of 1: Aspartate 1-decarboxylase, gene panD (GTNG_2111), UniProt A4IQ59, EC 4.1.1.11
  L-aspartate + H(+) = beta-alanine + CO2 [RHEA:19497]
  Cofactors: pyruvate
  Location: Cytoplasm
  Evidence for the pathway: by sequence model

Sub-pathway: (R)-pantothenate from (R)-pantoate and beta-alanine
Step 1 of 1: Pantothenate synthetase, gene panC (GTNG_2112), UniProt A4IQ60, EC 6.3.2.1
  (R)-pantoate + beta-alanine + ATP = (R)-pantothenate + AMP + diphosphate + H(+) [RHEA:10912]
  Location: Cytoplasm
  Function: Catalyzes the condensation of pantoate with beta-alanine in an ATP-dependent reaction via a pantoyl-adenylate intermediate.
  Evidence for the pathway: by sequence model

Pathway: (R)-pantothenate biosynthesis (cofactor biosynthesis) in Geobacillus thermodenitrificans (strain NG80-2).
